MNXR166425: reaction in the MetaNetX namespace

Reaction: reduced [NADPH--hemoprotein reductase] (MNXM1090405) + N-hydroxy-L-pentahomomethionine (MNXM162689) + O2 (MNXM735438) = oxidized [NADPH--hemoprotein reductase] (MNXM1090406) + N,N-dihydroxy-L-pentahomomethionine (MNXM736680) + H2O (WATER)
Not balanced or not checked.
Compounds:
- reduced [NADPH--hemoprotein reductase] (MNXM1090405; rheaG:11964)
- N-hydroxy-L-pentahomomethionine (MNXM162689; chebi:134670), C10H20NO3S, charge -1, SMILES CSCCCCCCC[C@H](NO)C(=O)[O-]
- O2 (MNXM735438; chebi:15379), O2, charge 0, SMILES O=O
- oxidized [NADPH--hemoprotein reductase] (MNXM1090406; rheaG:11965)
- N,N-dihydroxy-L-pentahomomethionine (MNXM736680; chebi:134671), C10H20NO4S, charge -1, SMILES CSCCCCCCC[C@@H](C(=O)[O-])N(O)O
- H2O (WATER; mnx:WATER), H2O, charge 0, SMILES [H]O[H]

The same reaction in each source database:
- Rhea 25739: N-hydroxy-L-pentahomomethionine + reduced [NADPH--hemoprotein reductase] + O2 = N,N-dihydroxy-L-pentahomomethionine + oxidized [NADPH--hemoprotein reductase] + H2O + H(+)
